DIMBOA (cpd02876) in ModelSEED biochemistry

formula C9H9NO5, charge 0, mass 211.0; SMILES COc1ccc2c(c1)OC(=O)C(O)N2O; InChIKey ZRTFIPGJFJLMCG-UHFFFAOYSA-N

Synonyms: 2,4-Dihydroxy-7-methoxy-1,4-benzoxazin-3-one; 2,4-Dihydroxy-7-methoxy-2H-1,4-benzoxazin-3(4H)-one; 2,4-dihydroxy-7-methoxy-2H-1,4-benzoxazin-3(4H)-one

KEGG C04720; MetaCyc CPD-6366; ChEBI 18048

Formed in:
- TRIBOA => DIMBOA (rxn05134)
- H2O + (2R)-4-hydroxy-7-methoxy-3-oxo-3,4-dihydro-2H-1,4-benzoxazin-2-yl beta-D-glucopyranoside <=> beta-D-Glucose + DIMBOA (rxn24244, EC 3.2.1.-)
- H2O + (2R)-4-hydroxy-7-methoxy-3-oxo-3,4-dihydro-2H-1,4-benzoxazin-2-yl beta-D-glucopyranoside => D-Glucose + DIMBOA (rxn45536)
- H2O + (2R)-2-beta-D-Glucopyranosyloxy-4-hydroxy-7-methoxy-(2H)-1,4-benzoxazin-3(4H)-one => D-Glucose + DIMBOA (rxn50255)
Consumed in:
- UDP-glucose + DIMBOA <=> UDP + H+ + DIMBOA glucoside (rxn03144, EC 2.4.1.202)
- UDP-glucose + DIMBOA <=> UDP + H+ + (2R)-2-beta-D-Glucopyranosyloxy-4-hydroxy-7-methoxy-(2H)-1,4-benzoxazin-3(4H)-one (rxn15476, EC 2.4.1.202)
- DIMBOA + UDP-GLUCOSE <=> UDP + H+ + (2R)-4-hydroxy-7-methoxy-3-oxo-3,4-dihydro-2H-1,4-benzoxazin-2-yl beta-D-glucopyranoside (rxn24227, EC 2.4.1.202)
- UDP-glucose + DIMBOA <=> UDP + H+ + (2R)-4-hydroxy-7-methoxy-3-oxo-3,4-dihydro-2H-1,4-benzoxazin-2-yl beta-D-glucopyranoside (rxn24228, EC 2.4.1.202)